# References for The Oxygen-Regulated Protein (ORP) Family (TC 9.B.449)

Kovacs, D., E. Kalmar, Z. Torok, and P. Tompa. (2008). Chaperone activity of ERD10 and ERD14, two disordered stress-related plant proteins. Plant Physiol. 147: 381-390.